MNXR151166: carboxylesterase

Reaction: a carboxylic ester + H2O = an alcohol + a carboxylate
Not balanced or not checked.
Compounds:
- a carboxylic ester (MNXM726015; metacycM:Carboxylic-esters), CO2*2, charge 0, SMILES [*]OC([*])=O
- H2O (WATER; mnx:WATER), H2O, charge 0, SMILES [H]O[H]
- an alcohol (MNXM730846; metacycM:Alcohols), H4O*, charge 0, SMILES [H]O[*]([H])([H])[H]
- a carboxylate (MNXM739617; metacycM:Carboxylates), CO2*, charge -1, SMILES [*]C(=O)[O-]
EC numbers: 3.1.1.1 (carboxylesterase)

The same reaction in each source database:
- MetaCyc CARBOXYLESTERASE-RXN: a carboxylic ester + H2O => an alcohol + a carboxylate + H+
